Possible Homo sapiens genes, matched automatically to the figure's text: IFNG, JAK2, PDK1, TWIST1, ELL, STAT3, CXCR2, CXCR1
Possible Mus musculus genes, matched automatically to the figure's text: Ifng, Hif1a, Mp, Jak2, Pdk1, Twist1, Ell, El1, Stat3, Cxcr2, Cxcr1

Caption: Various tumor-promoting mechanisms that can be exploited in combination with immune checkpoint inhibition. Overexpression of IL-8 and CXCR1/2 in TNBC generates an autocrine positive feedback loop that promotes EMT, HIF-1-mediated angiogenesis and endothelial migration, and recruitment of immunosuppressive MDSCs to the tumor microenvironment (TME). Transcription of NF-κB, HIF-1, AP-1, and STAT3, in combination with Wnt and YAP signaling, upregulates CD73 on TNBC cells. Immunogenic cell death in the TME releases ATP in abundance, which is subsequently converted to adenosine by CD39 and CD73. Excess adenosine in the TME bind to adenosine type 1 purinergic G-protein coupled receptors that further facilitate MDSC expansion, CTLA-4 upregulation, inhibition of TIL activation, inhibition of DC maturation, and M2-type TAM polarization. Activation of adenosine receptors on tumor-associated endothelial cells promotes angiogenesis via upregulation of VEGF and HIF-1α, along with a simultaneous downregulation of adhesion molecules essential for diapedesis. Finally, activation of adenosine receptors on the TNBC cell further upregulate cytosolic cyclic AMP (cAMP), Erk1/2, PI3K, and MEK1, all of which further enhance the IL-8 signaling pathway. Figure created with BioRender.com.
Paper: Current Progresses and Challenges of Immunotherapy in Triple-Negative Breast Cancer. Karan Mediratta, et al. Cancers (Basel). 2020 Dec;12(12):3529. PMC7761500, F2
Pathway figure: Various tumor-promoting mechanisms that can be exploited in combination with immune checkpoint inhibition
